Pathway: AMP biosynthesis via salvage pathway
Organism: Jannaschia sp. (strain CCS1)

Class: Purine metabolism

Sub-pathway: AMP from ADP
Step 1 of 1: Adenylate kinase, gene adk (Jann_0613), UniProt Q28UT2, EC 2.7.4.3
  AMP + ATP = 2 ADP [RHEA:12973]
  Location: Cytoplasm
  Function: Catalyzes the reversible transfer of the terminal phosphate group between ATP and AMP. Plays an important role in cellular energy homeostasis and in adenine nucleotide metabolism.
  Evidence for the pathway: by sequence model

Sub-pathway: AMP from adenine
Step 1 of 1: Adenine phosphoribosyltransferase, gene apt (Jann_3212), UniProt Q28MD3, EC 2.4.2.7
  AMP + diphosphate = 5-phospho-alpha-D-ribose 1-diphosphate + adenine [RHEA:16609]
  Location: Cytoplasm
  Evidence for the pathway: by sequence model
